# Delphinidin 3,5,3'-triglucoside <=> Gentiodelphin
KEGG reaction R07925

Equation:
Delphinidin 3,5,3'-triglucoside <=> Gentiodelphin

Compounds:
  Gentiodelphin (C08641, C51H53O28)
  Delphinidin 3,5,3'-triglucoside (C16314, C33H41O22)

Substrate-product pairs:
  Gentiodelphin / Delphinidin 3,5,3'-triglucoside (RC02024)

Pathways:
  Anthocyanin biosynthesis (map00942)

Comment:
  5AT and 3'AT
  hydroxycinnamoyl-CoA:anthocyanidin 3,5-diglucoside 5-O-glucoside-6'''-O-hydroxycinnamoyltransferase
  hydroxycinnamoyl-CoA:anthocyanin 3'-O-glucoside-6''-O-hydroxycinnamoyltransferase
